Regulon: PHV regulon
Species: Arabidopsis thaliana
Database: ATRM (Arabidopsis Transcriptional Regulatory Map)
Regulator gene: AT1G30490, Homeobox-leucine zipper family protein / lipid-binding START domain-containing protein

Repressed targets (2):
- WUS (AT2G17950), Homeodomain-like superfamily protein: PMID 17898423
- KAN (AT5G16560), Homeodomain-like superfamily protein: PMID 11525739, 12045283
